Enzyme: oligopeptidase B
EC 3.4.21.83
Class: Hydrolases > Acting on peptide bonds (peptidases) > Serine endopeptidases
Also called: protease II; Escherichia coli alkaline proteinase II

Reaction
  Hydrolysis of -Arg!, -Lys! bonds in oligopeptides, even when P1' residue is proline

Comment
  Known from Escherichia coli. Inhibited by Tos-Lys-CH2Cl. In peptidase family S9 (prolyl oligopeptidase family)

Orthologs
  oligopeptidase B (ptrB, K01354): Arabidopsis AT1G50380; E. coli ptrB

History
  EC 3.4.21.83 created 1993

References
  Kanatani A et al. Protease II from Escherichia coli: sequencing and expression of the enzyme gene and characterization of the expressed enzyme. J Biochem 110:315-20 (1991) PMID:1769955
